Organism: Homo sapiens

Ligands in cell-cell communication lists:
LTF (Lactotransferrin): listed by Baccin 2019 (via LIANA), ConnectomeDB2025, EMBRACE (via LIANA), HPMR (via LIANA), LIANA consensus, LRdb, NicheNet v1, NicheNet v2, OmniPath ligrecextra, Ramilowski 2015, connectomeDB2020, iTALK; secreted ligand; inferred from the human pair; literature supported; stimulation; PMID 1464627, 14596620

Receptor: LRP11
Protein name: Low-density lipoprotein receptor-related protein 11